L-arginine degradation via AST pathway in Vibrio vulnificus (strain YJ016)

Class: Amino-acid degradation

Sub-pathway: L-glutamate and succinate from L-arginine
Step 4 of 5: N-succinylglutamate 5-semialdehyde dehydrogenase, gene astD (VV3052), UniProt Q7MH21, EC 1.2.1.71
  N-succinyl-L-glutamate 5-semialdehyde + NAD(+) + H2O = N-succinyl-L-glutamate + NADH + 2 H(+) [RHEA:10812]
  Function: Catalyzes the NAD-dependent reduction of succinylglutamate semialdehyde into succinylglutamate.
  Evidence for the pathway: by sequence model
Step 5 of 5: Succinylglutamate desuccinylase, gene astE (VV1479), UniProt Q7MLE8, EC 3.5.1.96
  N-succinyl-L-glutamate + H2O = L-glutamate + succinate [RHEA:15169]
  Cofactors: Zn(2+)
  Evidence for the pathway: by sequence model
